Pathway figure: Proposed frame work for mRNA nanoparticle mediated tumour vaccination
Paper: Messenger RNA (mRNA) Nanoparticle Tumour Vaccination. Kyle K.L. Phua, et al. Nanoscale. ;6(14):7715-7729. PMC4100211, F1
Text mining of the figure suggests these Homo sapiens genes: CD4, CD40, TLR3, TLR7, MYD88, IRF3, CD80, CD28, CD70, CD27

Caption: Proposed frame work for mRNA nanoparticle mediated tumour vaccination. A combination of three overlapping processes determines immune response: gene delivery, immune activation, and major histocompatibility complex (MHC) presentation. In this framework, nanoparticles administered into the body have to overcome extracellular barriers from the site of administration to antigen presenting cells. After cell uptake, nanoparticles have to escape the endosome and mRNA has to unpack from the gene carrier and enter the protein translation pathway. At the same time, through pattern recognition receptors, mRNA nanoparticle needs to mediate immune activation (via TLR3,7/RIG-I,MDA5) so that cytokines are secreted for ensuing adaptive immune responses. Protein translated from delivered mRNA molecule needs to enter both the MHC I (via proteasome) and II (via lysosome) processing pathways so that antigen peptides can be presented on both MHC I and II molecules.
